benzoate 1,2-dioxygenase
Rhea reaction RHEA:12633

Enzyme classification: EC 1.14.12.10, benzoate 1,2-dioxygenase
Equation: benzoate + NADH + O2 + H(+) = (1R,6S)-1,6-dihydroxycyclohexa-2,4-diene-1-carboxylate + NAD(+)
Participants:
- benzoate: CHEBI:16150; formula C7H5O2, charge -1; SMILES O=C([O-])c1ccccc1
- NADH [NADH(2−)]: CHEBI:57945; formula C21H27N7O14P2, charge -2; SMILES NC(=O)C1=CN([C@@H]2O[C@H](COP(=O)([O-])OP(=O)([O-])OC[C@H]3O[C@@H](n4cnc5c(N)ncnc54)[C@H](O)[C@@H]3O)[C@@H](O)[C@H]2O)C=CC1
- O2 [dioxygen]: CHEBI:15379; formula O2, charge 0; SMILES O=O
- H(+) [hydron]: CHEBI:15378; formula H, charge 1; SMILES [H+]
- (1R,6S)-1,6-dihydroxycyclohexa-2,4-diene-1-carboxylate: CHEBI:60129; formula C7H7O4, charge -1; SMILES O=C([O-])[C@@]1(O)C=CC=C[C@@H]1O
- NAD(+) [NAD(1−)]: CHEBI:57540; formula C21H26N7O14P2, charge -1; SMILES NC(=O)c1ccc[n+]([C@@H]2O[C@H](COP(=O)([O-])OP(=O)([O-])OC[C@H]3O[C@@H](n4cnc5c(N)ncnc54)[C@H](O)[C@@H]3O)[C@@H](O)[C@H]2O)c1
Reaction SMILES (left to right): O=C([O-])C1=CC=CC=C1.NC(=O)C1=CN([C@@H]2O[C@H](COP(=O)([O-])OP(=O)([O-])OC[C@H]3O[C@@H](N4C=NC5=C4N=CN=C5N)[C@H](O)[C@@H]3O)[C@@H](O)[C@H]2O)C=CC1.O=O.[H+]>>O=C([O-])[C@@]1(O)C=CC=C[C@@H]1O.NC(=O)C1=CC=C[N+]([C@@H]2O[C@H](COP(=O)([O-])OP(=O)([O-])OC[C@H]3O[C@@H](N4C=NC5=C4N=CN=C5N)[C@H](O)[C@@H]3O)[C@@H](O)[C@H]2O)=C1
Status: approved, chemically balanced.
Gene Ontology function: GO:0018623 benzoate 1,2-dioxygenase activity
Cross-references: MetaCyc BENZOATE-12-DIOXYGENASE-RXN; KEGG R05621

Enzymes curated in Swiss-Prot (2 proteins, 1 organisms):
- Acinetobacter baylyi (strain ATCC 33305 / BD413 / ADP1): benA, Benzoate 1,2-dioxygenase subunit alpha (P07769); benB, Benzoate 1,2-dioxygenase subunit beta (P07770)

Literature: PMID:1938949
